MNXR94918: 3-methylbutanoic acid transport via diffusion (extracellular to periplasm)

Reaction: 3-Methylbutanoic acid [side 1] = 3-Methylbutanoic acid [side 2]
Mass and charge balanced. Transport between compartments.

The same reaction in each source database:
- BiGG 3MBtex (3-methylbutanoic acid transport via diffusion (extracellular to periplasm)): 3-Methylbutanoic acid [periplasm] = 3-Methylbutanoic acid [extracellular]
- BiGG EX_3mb_e (3-Methylbutanoic acid exchange): 3-Methylbutanoic acid [model boundary] = 3-Methylbutanoic acid [extracellular]
